MNXR186421: reaction in the MetaNetX namespace

Reaction: N-hydroxyhistamine (MNXM1100792) + a 2,3-dihydroxybenzoylthiazolinyl-[L-cysteinyl-carrier protein] (MNXM743867) = anguibactin (MNXM42106) + ACP (MNXM740696)
Not balanced or not checked.
Compounds:
- N-hydroxyhistamine (MNXM1100792; chebi:196952), C5H9N3O, charge 0, SMILES ONCCC1=CNC=N1
- a 2,3-dihydroxybenzoylthiazolinyl-[L-cysteinyl-carrier protein] (MNXM743867; metacycM:DHB-thiazolinyl-PCP), C24H32N4O11PS2*2, charge -1, SMILES [*]N[C@@H](COP(=O)([O-])OCC(C)(C)[C@@H](O)C(=O)NCCC(=O)NCCSC(=O)[C@@H]1CSC(C2=CC=CC(O)=C2O)=N1)C([*])=O
- anguibactin (MNXM42106; metacycM:CPD-9990), C15H16N4O4S, charge 0, SMILES O=C([C@@H]1CSC(C2=CC=CC(O)=C2O)=N1)N(O)CCC1=CNC=N1
- ACP (MNXM740696; seedM:cpd11493)

The same reaction in each source database:
- ModelSEED rxn45653: N-hydroxyhistamine + DHB-thiazolinyl-PCP = ACP + anguibactin
